DTMP biosynthesis via salvage pathway in Escherichia coli O17:K52:H18 (strain UMN026 / ExPEC)

Class: Pyrimidine metabolism

Sub-pathway: dTMP from thymine
Step 1 of 2: Thymidine phosphorylase, gene deoA (ECUMN_5006), UniProt B7NH50, EC 2.4.2.4
  thymidine + phosphate = 2-deoxy-alpha-D-ribose 1-phosphate + thymine [RHEA:16037]
  Evidence for the pathway: by sequence model
